EC 1.8.5.10: [DsrC]-trisulfide reductase

Class: Oxidoreductases (EC 1.-.-.-) > Acting on a sulfur group of donors (EC 1.8.-.-) > With a quinone or similar compound as acceptor (EC 1.8.5.-)
Reaction catalysed:
- [DsrC protein]-dithiol + 2 a quinone + hydrogen sulfide + H(+) = [DsrC protein]-trisulfide + 2 a quinol
Rhea reactions: [DsrC protein]-dithiol + 2 a quinone + hydrogen sulfide + H(+) = [DsrC protein]-trisulfide + 2 a quinol (RHEA:78839)
Comments:
- This enzyme complex is present in both sulfate-reducing bacteria and sulfur-oxidizing bacteria, and acts in opposite directions during the reductive and oxidative pathways, respectively.
- DsrM and DsrP contain b-type hemes, DsrJ contains c-type hemes, DsrO is a ferredoxin-like protein, and DsrK is the catalytic subunit that acts as a disulfide reductase on DsrC proteins that contain a trisulfide bridge.
- The complex receives the electrons from the membrane quinone pool.
